formate-dependent nitrite reductase complex subunit NrfG
KEGG ortholog K04018
Symbol: nrfG

## Functional classification
- KEGG Orthology (KO) > Not Included in Pathway or Brite > Unclassified: metabolism > Energy metabolism

## Genes in model organisms
- Escherichia coli K-12 MG1655: nrfG

## Cross-references
- COG: COG0457
